Reactive Oxygen Species (part 16 of 19)
Homo sapiens, Comparative Toxicogenomics Database, MeSH D017382

- [mono-(2-ethylhexyl)phthalate results in increased reactive oxygen species metabolic process] which results in increased abundance of Reactive Oxygen Species, in Human Umbilical Vein Endothelial Cells, Intracellular Space (PMID 24836450)
- monoisoamyl-2,3-dimercaptosuccinate inhibits the reaction [[Cacodylic Acid affects reactive oxygen species metabolic process] which results in increased abundance of Reactive Oxygen Species], in Epithelial Cells, Cell Line, Tumor, Intracellular Space (PMID 32474354)
- monoisoamyl-2,3-dimercaptosuccinate inhibits the reaction [[sodium arsenite affects reactive oxygen species metabolic process] which results in increased abundance of Reactive Oxygen Species], in Epithelial Cells, Cell Line, Tumor, Intracellular Space (PMID 32474354)
- [monomethylarsonous acid results in increased reactive oxygen species metabolic process] which results in increased abundance of Reactive Oxygen Species, in Urinary Bladder, Epithelial Cells, Cell Line, Transformed (PMID 38630284)
- mordenite inhibits the reaction [[Asbestos, Crocidolite affects reactive oxygen species metabolic process] which results in increased abundance of Reactive Oxygen Species], in A549 Cells (PMID 32123850)
- mordenite inhibits the reaction [[Asbestos, Crocidolite affects reactive oxygen species metabolic process] which results in increased abundance of Reactive Oxygen Species], in Pleural Cavity, Epithelium, Cell Line, Transformed (PMID 32123850)
- mordenite inhibits the reaction [[Asbestos, Serpentine affects reactive oxygen species metabolic process] which results in increased abundance of Reactive Oxygen Species], in A549 Cells (PMID 32123850)
- mordenite inhibits the reaction [[Asbestos, Serpentine affects reactive oxygen species metabolic process] which results in increased abundance of Reactive Oxygen Species], in Pleural Cavity, Epithelium, Cell Line, Transformed (PMID 32123850)
- [morusin affects reactive oxygen species metabolic process] which results in increased abundance of Reactive Oxygen Species, in A549 Cells, Intracellular Space (PMID 33035517)
- [morusin affects reactive oxygen species metabolic process] which results in increased abundance of Reactive Oxygen Species, in Lung, Cell Line, Tumor, Intracellular Space (PMID 33035517)
- MRI-1867 inhibits the reaction [[[osteum co-treated with Palmitic Acid] affects reactive oxygen species metabolic process] which results in increased abundance of Reactive Oxygen Species], in Kidney Tubules, Proximal, Cell Line, Transformed (PMID 31454063)
- MSRA protein affects the reaction [salvianolic acid B inhibits the reaction [[tert-Butylhydroperoxide affects reactive oxygen species metabolic process] which results in increased abundance of Reactive Oxygen Species]], in Endothelial Cells, Cell Line, Transformed (PMID 38272317)
- MT3 protein inhibits the reaction [[Cadmium affects reactive oxygen species metabolic process] which results in increased abundance of Reactive Oxygen Species], in Body Regions (PMID 36918407)
- MT3 protein inhibits the reaction [[Copper affects reactive oxygen species metabolic process] which results in increased abundance of Reactive Oxygen Species], in Body Regions (PMID 36918407)
- [Mycophenolic Acid affects reactive oxygen species metabolic process] which results in increased abundance of Reactive Oxygen Species, in Caco-2 Cells (PMID 35321622)
- [myristicin results in increased reactive oxygen species metabolic process] which results in increased abundance of Reactive Oxygen Species, in MCF-7 Cells, Intracellular Space (PMID 38779996)
- myxothiazol promotes the reaction [[[Cadmium Chloride results in increased abundance of Cadmium] which results in increased reactive oxygen species metabolic process] which results in increased abundance of Reactive Oxygen Species], in Kidney Tubules, Proximal, Cell Line, Transformed, Mitochondria (PMID 35413622)
- [myxothiazol results in increased reactive oxygen species metabolic process] which results in increased abundance of Reactive Oxygen Species, in Kidney Tubules, Proximal, Cell Line, Transformed, Mitochondria (PMID 35413622)
- MZF1 protein inhibits the reaction [[Rotenone affects reactive oxygen species metabolic process] which results in increased abundance of Reactive Oxygen Species], in Neurons, Cell Line, Tumor (PMID 34602532)
- [N-(1,3-dimethylbutyl)-N'-phenyl-1,4-phenylenediamine results in increased reactive oxygen species metabolic process] which results in increased abundance of Reactive Oxygen Species, in Neurons, Cell Line, Transformed (PMID 39983890)
- N-(3-(aminomethyl)benzyl)acetamidine inhibits the reaction [[[osteum co-treated with Palmitic Acid] affects reactive oxygen species metabolic process] which results in increased abundance of Reactive Oxygen Species], in Kidney Tubules, Proximal, Cell Line, Transformed (PMID 31454063)
- [naftopidil affects reactive oxygen species metabolic process] which results in decreased abundance of Reactive Oxygen Species, in Neurons, Cell Line, Tumor (PMID 34748853)
- [Nanotubes, Carbon affects reactive oxygen species metabolic process] which results in increased abundance of Reactive Oxygen Species, in THP-1 Cells (PMID 32649966)
- [N-arachidonoylalanine affects reactive oxygen species metabolic process] which results in increased abundance of Reactive Oxygen Species, in Hypopharynx, Cell Line, Tumor, Intracellular Space (PMID 27411387)
- [N-arachidonoylalanine affects reactive oxygen species metabolic process] which results in increased abundance of Reactive Oxygen Species, in Larynx, Cell Line, Tumor, Intracellular Space (PMID 27411387)
- naringenin inhibits the reaction [[Paraquat affects reactive oxygen species metabolic process] which results in increased abundance of Reactive Oxygen Species], in Neurons, Cell Line, Tumor, Intracellular Space (PMID 34655599)
- naringenin inhibits the reaction [[Trichloroethylene affects reactive oxygen species metabolic process] which results in increased abundance of Reactive Oxygen Species], in HaCaT Cells (PMID 25855085)
- naringenin inhibits the reaction [[Trichloroethylene affects reactive oxygen species metabolic process] which results in increased abundance of Reactive Oxygen Species], in HaCaT Cells, Intracellular Space (PMID 25855085)
- [naringin results in increased reactive oxygen species metabolic process] which results in increased abundance of Reactive Oxygen Species, in Epithelial Cells, Cell Line, Tumor, Intracellular Space (PMID 39056589)
- NAT2 protein polymorphism affects the reaction [[2-Naphthylamine affects reactive oxygen species metabolic process] which results in increased abundance of Reactive Oxygen Species], in CHO Cells, Intracellular Space (PMID 36040704)
- NCOA4 protein affects the reaction [[beryllium sulfate affects reactive oxygen species metabolic process] which results in increased abundance of Reactive Oxygen Species], in Bronchi, Epithelial Cells, Cell Line, Transformed, Intracellular Space (PMID 36843388)
- NCOA4 protein affects the reaction [[di-n-propyldithiocarbamate affects reactive oxygen species metabolic process] which results in increased abundance of Reactive Oxygen Species], in Stomach, Cell Line, Tumor (PMID 32687844)
- NE-52-qq57 inhibits the reaction [[IL33 protein affects reactive oxygen species metabolic process] which results in increased abundance of Reactive Oxygen Species], in Mast Cells, Cell Line, Tumor, Mitochondria (PMID 35670019)
- necrostatin-1 inhibits the reaction [[Particulate Matter affects reactive oxygen species metabolic process] which results in increased abundance of Reactive Oxygen Species], in Cornea, Epithelial Cells, Intracellular Space (PMID 35247514)
- [neferine affects reactive oxygen species metabolic process] which results in increased abundance of Reactive Oxygen Species, in Intestine, Large, Cell Line, Tumor, Intracellular Space (PMID 31255669)
- neferine promotes the reaction [[Cisplatin affects reactive oxygen species metabolic process] which results in increased abundance of Reactive Oxygen Species], in Intestine, Large, Cell Line, Tumor, Intracellular Space (PMID 31255669)
- [Neostigmine affects reactive oxygen species metabolic process] which affects the abundance of Reactive Oxygen Species, in Neurons, Cell Line, Tumor (PMID 34748853)
- NFE2L2 protein affects the reaction [[AGT protein modified form results in increased reactive oxygen species metabolic process] which results in increased abundance of Reactive Oxygen Species], in Human Umbilical Vein Endothelial Cells (PMID 31957488)
- NFE2L2 protein affects the reaction [Curcumin inhibits the reaction [[sodium arsenite affects reactive oxygen species metabolic process] which results in increased abundance of Reactive Oxygen Species]], in Bronchi, Epithelial Cells, Cell Line, Transformed (PMID 34758851)
- NFE2L2 protein affects the reaction [formononetin inhibits the reaction [[Hydrogen Peroxide affects reactive oxygen species metabolic process] which results in increased abundance of Reactive Oxygen Species]], in Neurons, Cell Line, Tumor, Intracellular Space (PMID 34077701)
- NFE2L2 protein affects the reaction [ginkgolide B inhibits the reaction [[[Palmitic Acid co-treated with Oleic Acid] affects reactive oxygen species metabolic process] which results in increased abundance of Reactive Oxygen Species]], in Hep G2 Cells (PMID 32976958)
- NFE2L2 protein affects the reaction [[Isoniazid results in increased reactive oxygen species metabolic process] which results in increased abundance of Reactive Oxygen Species], in Hep G2 Cells, Mitochondria (PMID 40015660)
- NFE2L2 protein affects the reaction [[Lithium Chloride results in increased abundance of Lithium] inhibits the reaction [[Paraquat affects reactive oxygen species metabolic process] which results in increased abundance of Reactive Oxygen Species]], in Neurons, Cell Line, Tumor (PMID 26074776)
- NFE2L2 protein affects the reaction [pterostilbene inhibits the reaction [[sodium arsenite affects reactive oxygen species metabolic process] which results in increased abundance of Reactive Oxygen Species]], in HaCaT Cells, Intracellular Space (PMID 31139082)
- NFE2L2 protein affects the reaction [Rutin inhibits the reaction [[[lead acetate results in increased abundance of Lead] which results in increased reactive oxygen species metabolic process] which results in increased abundance of Reactive Oxygen Species]], in Neurons, Cell Line, Tumor, Intracellular Space (PMID 39032614)
- NFE2L2 protein affects the reaction [SRT1720 inhibits the reaction [[Cisplatin affects reactive oxygen species metabolic process] which results in increased abundance of Reactive Oxygen Species]], in Chondrocytes, Cell Line, Transformed (PMID 37497868)
- NFE2L2 protein affects the reaction [[T-2 Toxin affects reactive oxygen species metabolic process] which results in increased abundance of Reactive Oxygen Species], in Neurons, Cell Line, Tumor (PMID 35842139)
- NFE2L2 protein affects the reaction [tempol inhibits the reaction [[lipopolysaccharide, E coli O55-B5 results in increased reactive oxygen species metabolic process] which results in increased abundance of Reactive Oxygen Species]], in Bronchi, Cell Line, Transformed (PMID 38454815)
- NFE2L2 protein inhibits the reaction [[lipopolysaccharide, E coli O55-B5 results in increased reactive oxygen species metabolic process] which results in increased abundance of Reactive Oxygen Species], in Bronchi, Cell Line, Transformed (PMID 38454815)
- NFE2L2 protein inhibits the reaction [[Particulate Matter affects reactive oxygen species metabolic process] which results in increased abundance of Reactive Oxygen Species], in Cornea, Epithelial Cells, Cell Line (PMID 36786954)
- Niacinamide inhibits the reaction [baicalin inhibits the reaction [[oxophenylarsine results in increased reactive oxygen species metabolic process] which results in increased abundance of Reactive Oxygen Species]], in HaCaT Cells (PMID 38865859)
- [[nickel chloride results in increased abundance of Nickel] which affects reactive oxygen species metabolic process] which results in increased abundance of Reactive Oxygen Species, in Bronchi, Epithelial Cells, Cell Line, Intracellular Space (PMID 31943712)
- [Nicotine affects reactive oxygen species metabolic process] which results in increased abundance of Reactive Oxygen Species, in Hep G2 Cells (PMID 34171359)
- [Nicotine affects reactive oxygen species metabolic process] which results in increased abundance of Reactive Oxygen Species, in Stomach, Cell Line, Tumor (PMID 34890707)
- [nimbolide affects reactive oxygen species metabolic process] which results in increased abundance of Reactive Oxygen Species, in T-Lymphocytes, Cell Line, Tumor (PMID 33274819)
- [nitenpyram affects reactive oxygen species metabolic process] which results in increased abundance of Reactive Oxygen Species, in Bone Marrow, Mesenchymal Stem Cells, Cells, Cultured (PMID 35568224)
- [N-Methylaspartate affects reactive oxygen species metabolic process] which results in increased abundance of Reactive Oxygen Species, in Neurons, Cell Line, Tumor (PMID 34748853)
- [norharman affects reactive oxygen species metabolic process] which results in increased abundance of Reactive Oxygen Species, in Neurons, Cell Line, Tumor, Intracellular Space (PMID 35985368)
- [NOTCH1 protein affects reactive oxygen species metabolic process] which affects the abundance of Reactive Oxygen Species, in Salivary Glands, Cell Line, Tumor (PMID 38253083)
- NOX1 protein affects the reaction [[arsenite affects reactive oxygen species metabolic process] which results in increased abundance of Reactive Oxygen Species], in Epidermis, Keratinocytes, Cells, Cultured (PMID 34798142)
- [ochratoxin A affects reactive oxygen species metabolic process] which results in decreased abundance of Reactive Oxygen Species, in Neurons, Cell Line, Tumor (PMID 34748853)
- [ochratoxin A affects reactive oxygen species metabolic process] which results in increased abundance of Reactive Oxygen Species, in HEK293 Cells (PMID 34481902)
- [ochratoxin A affects reactive oxygen species metabolic process] which results in increased abundance of Reactive Oxygen Species, in Kidney Tubules, Proximal, Epithelial Cells, Cell Line (PMID 36587836)
- [ochratoxin A results in increased reactive oxygen species metabolic process] which results in increased abundance of Reactive Oxygen Species, in Neurons, Cell Line, Tumor, Intracellular Space (PMID 39947449)
- [Okadaic Acid affects reactive oxygen species metabolic process] which results in increased abundance of Reactive Oxygen Species, in Retinal Pigment Epithelium, Cell Line (PMID 35577138)
- [Oleic Acid affects reactive oxygen species metabolic process] which results in increased abundance of Reactive Oxygen Species, in Kidney Tubules, Proximal, Cell Line (PMID 31686351)
- [Oleic Acid affects reactive oxygen species metabolic process] which results in increased abundance of Reactive Oxygen Species, in Hep G2 Cells (PMID 36592823)
- Oleic Acid inhibits the reaction [[Particulate Matter results in increased reactive oxygen species metabolic process] which results in increased abundance of Reactive Oxygen Species], in HaCaT Cells, Intracellular Space (PMID 38456238)
- oren gedoku to inhibits the reaction [[Paraquat affects reactive oxygen species metabolic process] which results in increased abundance of Reactive Oxygen Species], in Neurons, Cell Line, Tumor, Cytosol (PMID 33383311)
- [Organophosphorus Compounds results in increased reactive oxygen species metabolic process] which results in increased abundance of Reactive Oxygen Species, in THP-1 Cells (PMID 39115886)
- [[osteum co-treated with Palmitic Acid] affects reactive oxygen species metabolic process] which results in increased abundance of Reactive Oxygen Species, in Kidney Tubules, Proximal, Cell Line, Transformed (PMID 31454063)
- [[osteum co-treated with Palmitic Acid] affects reactive oxygen species metabolic process] which results in increased abundance of Reactive Oxygen Species, in Hep G2 Cells (PMID 34757160)
- [osteum co-treated with Palmitic Acid] promotes the reaction [[decabromobiphenyl ether affects reactive oxygen species metabolic process] which results in increased abundance of Reactive Oxygen Species], in Hep G2 Cells (PMID 34757160)
- [ovatodiolide affects reactive oxygen species metabolic process] which results in increased abundance of Reactive Oxygen Species, in Endometrium, Cell Line, Tumor, Intracellular Space (PMID 39276908)
- [Oxalic Acid affects reactive oxygen species metabolic process] which results in increased abundance of Reactive Oxygen Species, in Kidney, Cell Line (PMID 37414240)
- [Oxidopamine affects reactive oxygen species metabolic process] which results in increased abundance of Reactive Oxygen Species, in Dopaminergic Neurons, Cell Line, Tumor, Intracellular Space (PMID 32167238)
- [Oxidopamine affects reactive oxygen species metabolic process] which results in increased abundance of Reactive Oxygen Species, in Neurons, Cell Line, Tumor, Intracellular Space (PMID 33486071)
- [Oxidopamine affects reactive oxygen species metabolic process] which results in increased abundance of Reactive Oxygen Species, in Neurons, Cell Line, Tumor (PMID 38056806)
- [oxophenylarsine results in increased reactive oxygen species metabolic process] which results in increased abundance of Reactive Oxygen Species, in HaCaT Cells (PMID 38865859)
- oxybutynin inhibits the reaction [[Lipopolysaccharides results in increased reactive oxygen species metabolic process] which results in increased abundance of Reactive Oxygen Species], in Urinary Bladder, Epithelial Cells, Cell Line, Tumor (PMID 38009396)
- [Oxygen deficiency affects reactive oxygen species metabolic process] which affects the abundance of Reactive Oxygen Species, in Hepatocytes, Cell Line, Tumor (PMID 34900531)
- [Oxygen deficiency affects reactive oxygen species metabolic process] which affects the abundance of Reactive Oxygen Species, in Hep G2 Cells (PMID 34900531)
- [Oxygen deficiency affects reactive oxygen species metabolic process] which results in increased abundance of Reactive Oxygen Species, in THP-1 Cells, Mitochondria (PMID 29685624)
- [Oxygen deficiency affects reactive oxygen species metabolic process] which results in increased abundance of Reactive Oxygen Species, in Human Umbilical Vein Endothelial Cells, Intracellular Space (PMID 26906511)
- [Oxygen deficiency results in decreased reactive oxygen species metabolic process] which results in decreased abundance of Reactive Oxygen Species, in Embryonic Stem Cells, Cells, Cultured, Intracellular Space (PMID 38909692)
- P5091 promotes the reaction [[Arsenic affects reactive oxygen species metabolic process] which results in increased abundance of Reactive Oxygen Species], in Hep G2 Cells (PMID 35821281)
- [Paclitaxel affects reactive oxygen species metabolic process] which results in increased abundance of Reactive Oxygen Species, in HeLa Cells (PMID 33422634)
- [Paclitaxel affects reactive oxygen species metabolic process] which results in increased abundance of Reactive Oxygen Species, in HCT116 Cells, Intracellular Space (PMID 36683349)
- Paclitaxel promotes the reaction [[Cholestanols affects reactive oxygen species metabolic process] which results in increased abundance of Reactive Oxygen Species], in HeLa Cells (PMID 33422634)
- Paclitaxel promotes the reaction [[Glucosides affects reactive oxygen species metabolic process] which results in increased abundance of Reactive Oxygen Species], in HeLa Cells (PMID 33422634)
- [Palmitic Acid affects reactive oxygen species metabolic process] which results in increased abundance of Reactive Oxygen Species, in Hep G2 Cells, Intracellular Space (PMID 33736254)
- [Palmitic Acid affects reactive oxygen species metabolic process] which results in increased abundance of Reactive Oxygen Species, in Hep G2 Cells (PMID 34979142)
- [Palmitic Acid affects reactive oxygen species metabolic process] which results in increased abundance of Reactive Oxygen Species, in Microvessels, Endothelial Cells, Cell Line, Mitochondria (PMID 35747990)
- [[Palmitic Acid co-treated with Oleic Acid] affects reactive oxygen species metabolic process] which results in increased abundance of Reactive Oxygen Species, in Hep G2 Cells (PMID 32976958, 36905866)
- Palmitic Acid promotes the reaction [[Arsenic affects reactive oxygen species metabolic process] which results in increased abundance of Reactive Oxygen Species], in Hep G2 Cells, Intracellular Space (PMID 33736254)
- [Palmitic Acid results in increased reactive oxygen species metabolic process] which results in increased abundance of Reactive Oxygen Species, in Granulosa Cells, Cell Line, Tumor (PMID 40023272)
- [palmitoyl glycerol affects reactive oxygen species metabolic process] which results in increased abundance of Reactive Oxygen Species, in A549 Cells (PMID 37466199)
- [palmitoyl glycerol affects reactive oxygen species metabolic process] which results in increased abundance of Reactive Oxygen Species, in Lung, Cell Line, Tumor (PMID 37466199)
- [Pamidronate affects reactive oxygen species metabolic process] which results in increased abundance of Reactive Oxygen Species, in Prostate, Cell Line, Tumor, Intracellular Space (PMID 32337366)
- [Pamidronate affects reactive oxygen species metabolic process] which results in increased abundance of Reactive Oxygen Species, in PC-3 Cells, Intracellular Space (PMID 32337366)
- [[Pamidronate co-treated with Arsenic Trioxide] affects reactive oxygen species metabolic process] which results in increased abundance of Reactive Oxygen Species, in Prostate, Cell Line, Tumor, Intracellular Space (PMID 32337366)
- [[Pamidronate co-treated with Arsenic Trioxide] affects reactive oxygen species metabolic process] which results in increased abundance of Reactive Oxygen Species, in PC-3 Cells, Intracellular Space (PMID 32337366)
- [Paraquat affects reactive oxygen species metabolic process] which results in decreased abundance of Reactive Oxygen Species, in Cerebral Cortex, Neurons, Cells, Cultured (PMID 26447207)
- [Paraquat affects reactive oxygen species metabolic process] which results in increased abundance of Reactive Oxygen Species, in Neurons, Cell Line, Tumor (PMID 26074776, 32540480)
- [Paraquat affects reactive oxygen species metabolic process] which results in increased abundance of Reactive Oxygen Species, in A549 Cells (PMID 30419666, 33592258)
- [Paraquat affects reactive oxygen species metabolic process] which results in increased abundance of Reactive Oxygen Species, in Neurons, Cell Line, Tumor, Cytosol (PMID 33383311)
- [Paraquat affects reactive oxygen species metabolic process] which results in increased abundance of Reactive Oxygen Species, in Neurons, Cell Line, Tumor, Intracellular Space (PMID 34655599)
- [Paraquat affects reactive oxygen species metabolic process] which results in increased abundance of Reactive Oxygen Species, in Kidney, Cell Line, Mitochondria (PMID 38237652)
- [Paraquat results in increased reactive oxygen species metabolic process] which results in increased abundance of Reactive Oxygen Species, in Kidney Tubules, Proximal, Cell Line, Transformed (PMID 39059605)
- [Paroxetine affects reactive oxygen species metabolic process] which results in increased abundance of Reactive Oxygen Species, in A549 Cells (PMID 36460226)
- [Paroxetine affects reactive oxygen species metabolic process] which results in increased abundance of Reactive Oxygen Species, in HT29 Cells (PMID 36460226)
- PARP1 protein affects the reaction [[hydroquinone affects reactive oxygen species metabolic process] which results in increased abundance of Reactive Oxygen Species], in Lymphocytes, Cell Line (PMID 26335980, 28983606)
- [Parthenium hysterophorus extract affects reactive oxygen species metabolic process] which results in increased abundance of Reactive Oxygen Species, in A549 Cells (PMID 32686900)
- [Particulate Matter affects reactive oxygen species metabolic process] which results in increased abundance of Reactive Oxygen Species, in Caco-2 Cells, Mitochondria (PMID 21658250)
- [Particulate Matter affects reactive oxygen species metabolic process] which results in increased abundance of Reactive Oxygen Species, in Myocytes, Cardiac, Cell Line, Transformed (PMID 30986742)
- [Particulate Matter affects reactive oxygen species metabolic process] which results in increased abundance of Reactive Oxygen Species, in Embryonic Stem Cells, Cell Line, Intracellular Space (PMID 32745510)
- [Particulate Matter affects reactive oxygen species metabolic process] which results in increased abundance of Reactive Oxygen Species, in Dermis, Fibroblasts, Cell Line, Intracellular Space (PMID 33164846)
- [Particulate Matter affects reactive oxygen species metabolic process] which results in increased abundance of Reactive Oxygen Species, in Neurons, Cell Line, Tumor (PMID 34718062)
- [Particulate Matter affects reactive oxygen species metabolic process] which results in increased abundance of Reactive Oxygen Species, in Cornea, Epithelial Cells, Intracellular Space (PMID 35247514)
- [Particulate Matter affects reactive oxygen species metabolic process] which results in increased abundance of Reactive Oxygen Species, in Hair Follicle, Cells, Cultured, Intracellular Space (PMID 33911773)
- [Particulate Matter affects reactive oxygen species metabolic process] which results in increased abundance of Reactive Oxygen Species, in HaCaT Cells (PMID 32922182)
- [Particulate Matter affects reactive oxygen species metabolic process] which results in increased abundance of Reactive Oxygen Species, in Bronchi, Epithelial Cells, Cell Line (PMID 29781141)
- [Particulate Matter affects reactive oxygen species metabolic process] which results in increased abundance of Reactive Oxygen Species, in Cornea, Epithelial Cells, Cell Line (PMID 36786954)
- [Particulate Matter affects reactive oxygen species metabolic process] which results in increased abundance of Reactive Oxygen Species, in B-Lymphocytes, Cell Line (PMID 23567252)
- [Particulate Matter affects reactive oxygen species metabolic process] which results in increased abundance of Reactive Oxygen Species, in A549 Cells (PMID 23567252)
- [Particulate Matter affects reactive oxygen species metabolic process] which results in increased abundance of Reactive Oxygen Species, in Human Umbilical Vein Endothelial Cells, Cell Line, Transformed (PMID 20554636)
- [Particulate Matter analog results in increased reactive oxygen species metabolic process] which results in increased abundance of Reactive Oxygen Species, in Lung, Macrophages, Cells, Cultured (PMID 35839670)
- [[Particulate Matter co-treated with 3-(4-methylphenylsulfonyl)-2-propenenitrile] affects reactive oxygen species metabolic process] which results in increased abundance of Reactive Oxygen Species, in Cornea, Epithelial Cells, Cell Line (PMID 36786954)
- Particulate Matter inhibits the reaction [[2-tert-butylhydroquinone affects reactive oxygen species metabolic process] which results in decreased abundance of Reactive Oxygen Species], in Cornea, Epithelial Cells, Cell Line (PMID 36786954)
- Particulate Matter inhibits the reaction [[Acetylcysteine affects reactive oxygen species metabolic process] which results in decreased abundance of Reactive Oxygen Species], in Cornea, Epithelial Cells, Cell Line (PMID 36786954)
- [Particulate Matter results in increased reactive oxygen species metabolic process] which results in increased abundance of Reactive Oxygen Species, in HaCaT Cells, Intracellular Space (PMID 38456238)
- [Patulin affects reactive oxygen species metabolic process] which results in increased abundance of Reactive Oxygen Species, in HEK293 Cells, Intracellular Space (PMID 33577942)
- [Patulin affects reactive oxygen species metabolic process] which results in increased abundance of Reactive Oxygen Species, in Kidney Tubules, Proximal, Cell Line, Transformed (PMID 35772596)
- [pendulone affects reactive oxygen species metabolic process] which results in increased abundance of Reactive Oxygen Species, in Lung, Cell Line, Tumor (PMID 35288263)
- [Pentoxifylline affects reactive oxygen species metabolic process] which results in increased abundance of Reactive Oxygen Species, in MCF-7 Cells (PMID 33775688)
- [[Pentoxifylline co-treated with Doxorubicin] affects reactive oxygen species metabolic process] which results in increased abundance of Reactive Oxygen Species, in MCF-7 Cells (PMID 33775688)
- [perfluorooctanoic acid affects reactive oxygen species metabolic process] which results in increased abundance of Reactive Oxygen Species, in Neurons, Cell Line, Tumor, Intracellular Space (PMID 34029635)
- [perfluorooctanoic acid affects reactive oxygen species metabolic process] which results in increased abundance of Reactive Oxygen Species, in Liver, Cell Line, Transformed (PMID 35123991)
- [perfluorooctanoic acid affects reactive oxygen species metabolic process] which results in increased abundance of Reactive Oxygen Species, in Hep G2 Cells (PMID 36336871)
- [perfluorooctanoic acid affects reactive oxygen species metabolic process] which results in increased abundance of Reactive Oxygen Species, in HaCaT Cells (PMID 36336871)
- [phenanthrene affects reactive oxygen species metabolic process] which results in increased abundance of Reactive Oxygen Species, in A549 Cells, Intracellular Space (PMID 32856796)
